EC 2.7.1.47: D-ribulokinase (BRENDA)
Synonyms: FGGY, kinase (phosphorylating), D-ribulo-, kinase, D-ribulo- (phosphorylating), Ydr109c protein
BRENDA pathways: degradation of pentoses
KEGG pathways: Pentose and glucuronate interconversions
MetaCyc pathways: D-arabinose degradation I; D-arabinose degradation V; L-arabinose degradation I; ribitol degradation I

Fromm, H.J. D-Ribulokinase from Aerobacter aerogenes (1959), J. Biol. Chem., 234, 3097-3101.
Organisms: Klebsiella aerogenes
Natural substrates and products: ATP + D-ribulose -> ? (inducible enzyme of ribitol catabolism)
Substrates and products: ATP + D-ribulose -> ADP + D-ribulose 5-phosphate (specific for D-isomer); ATP + D-ribulose -> ADP + D-ribulose 5-phosphate (ATP cannot be replaced by ITP, GTP or ADP)
Metals and ions: Ca2+ (activation, can replace Mg2+ with 23% efficiency); Mg2+ (optimum Mg/ATP-ratio: 1-2, inhibits at higher values); Mn2+ (activation, can replace Mg2+ with 54% efficiency)
Activators (+): 2-mercaptoethanol (activation)
Inhibitors (-): Mg2+ (inhibition at a Mg/ATP ratio above 2, 11% inhibition at a ratio of 3)
KM: 0.83 mM for ATP (pH 7.7, 27°C); 0.92 mM for D-ribulose (pH 7.7, 37°C)
pH optimum: 7-9.5 (broad)
pH range: 6-10.5 (pH 6.0: about 70% of maximal activity, pH 10.5: about half-maximal activity at pH 10.5)
Purification: partial

Stayton, M.M.; Fromm, H.J. Purification, properties, and kinetics of D-ribulokinase from Aerobacter aerogenes (1979), J. Biol. Chem., 254, 3765-3771.
Organisms: Klebsiella aerogenes
Protein: mutant, constitutive for D-ribulokinase
Reaction and mechanism: ATP + D-ribulose = ADP + D-ribulose 5-phosphate (random bi bi reaction mechanism)
Natural substrates and products: ATP + D-ribulose -> ? (inducible enzyme of ribitol catabolism)
Substrates and products: ATP + D-ribulose -> ADP + D-ribulose 5-phosphate
Metals and ions: Mg2+ (requirement)
Activators (+): 2-mercaptoethanol (activation)
Inhibitors (-): ADP (product inhibition); no inhibition by D-ribulose 5-phosphate
KM: kinetic study at 28°C
Specific activity: 152 µmol/min/mg
Subunits: dimer (2 * 59000, SDS-PAGE)
Molecular weight: 59000 Da (2 * 59000, SDS-PAGE); 116000 Da (gel filtration)
Stability: D-ribulose stabilizes; EDTA or 2-mercaptoethanol stabilizes during purification
Storage: 4°C, about 10% loss of activity within 6 months

Neuberger, M.S.; Hartley, B.S.; Walker, J.E. Purification and properties of D-ribulokinase and D-xylulokinase from Klebsiella aerogenes (1981), Biochem. J., 193, 513-524.
Organisms: Klebsiella aerogenes
Protein: expressed as constitutive enzyme in Escherichia coli K12 construct strain NC629
Substrates and products: ATP + D-arabitol -> ? (poor substrate, not L-isomer); ATP + D-ribulose -> ADP + D-ribulose 5-phosphate; ATP + ribitol -> ? (poor substrate)
KM: 0.4 mM for D-ribulose (pH 7.8, 28°C); 140 mM for D-arabitol (pH 7.8, 28°C); 220 mM for ribitol (pH 7.8, 28°C)
Specific activity: 84 µmol/min/mg
Subunits: dimer (2 * 60000, recombinant enzyme expressed in Escherichia coli strain NC629, SDS-PAGE)
Molecular weight: 60000 Da (2 * 60000, recombinant enzyme expressed in Escherichia coli strain NC629, SDS-PAGE); 112000 Da (recombinant enzyme expressed in E. coli strain NC629, gel filtration)
Storage: -20°C, in 50% v/v glycerol, in the dark, 1 month
Cloning: expression in Escherichia coli K12 strain NC629 harbouring multi-copy lambdaprbt-101 prophage which carries the rbt-operon

Singh, C.; Glaab, E.; Linster, C.L. Molecular identification of D-ribulokinase in budding yeast and mammals (2017), J. Biol. Chem., 292, 1005-1028 .
Organisms: Homo sapiens, Saccharomyces cerevisiae, Saccharomyces cerevisiae ATCC 204508
Protein: FGGY (Q96C11) [Homo sapiens]; YDR109C (Q04585) [Saccharomyces cerevisiae, Saccharomyces cerevisiae ATCC 204508]
Natural substrates and products: ATP + D-ribulose -> ADP + D-ribulose 5-phosphate [Saccharomyces cerevisiae, Homo sapiens, Saccharomyces cerevisiae ATCC 204508]
Substrates and products: ATP + L-ribulose -> ADP + L-ribulose 5-phosphate (8% activity compared to D-ribulose) [Homo sapiens]; ATP + ribitol -> ADP + ribitol phosphate (21% activity compared to D-ribulose) [Homo sapiens]; the FGGY protein shows a clear substrate preference for D-ribulose over a range of other sugars and sugar derivatives tested, including L-ribulose. Recombinant human FGGY protein specifically converts D-ribulose to D-ribulose 5-phosphate in the presence of ATP. No or poor activity with D-xylulose, L-xylulose, D-glucose, arabitol, erythritol, L-arabinose, D-arabinose, D-ribose, glycerol, D-ribulose 5-phosphate, gluconate, 2-deoxy-D-ribose, D-lyxose, D-ribose 5-phosphate, D-mannitol, and D-ribose 1-phosphate [Homo sapiens]; the Ydr109c protein shows a clear specificity for D-ribulose over a range of other sugars and sugar derivatives tested, including L-ribulose. Recombinant yeast Ydr109c specifically converts D-ribulose to D-ribulose 5-phosphate in the presence of ATP. No activity with L-ribulose, ribitol, D-xylulose, L-xylulose, D-glucose, arabitol, erythritol, L-arabinose, D-arabinose, D-ribose, glycerol, D-ribulose 5-phosphate, gluconate, 2-deoxy-D-ribose, D-lyxose, D-ribose 5-phosphate, D-mannitol, and D-ribose 1-phosphate [Saccharomyces cerevisiae, Saccharomyces cerevisiae ATCC 204508]
Metals and ions: Mg2+ (required) [Saccharomyces cerevisiae, Homo sapiens]
KM: Michaelis-Menten kinetics [Saccharomyces cerevisiae]; 0.097 mM for D-ribulose (pH 7.1, 30°C, recombinant enzyme) [Homo sapiens]; 0.217 mM for D-ribulose (pH 7.1, 30°C, recombinant enzyme) [Saccharomyces cerevisiae]; 1.468 mM for ribitol (pH 7.1, 30°C, recombinant enzyme) [Homo sapiens]
Function: evolution (the enzyme belongs to the broadly conserved FGGY family of carbohydrate kinases. Yeast Ydr109c and human FGGY are homologues of a proteobacterial D-ribulokinase involved in ribitol metabolism) [Saccharomyces cerevisiae, Homo sapiens]; malfunction (in human FGGY deletion mutant HEK293 cells, ribulose can only be detected when ribitol is added to the cultivation medium. Under this condition, FGGY silencing leads to ribulose accumulation) [Homo sapiens]; malfunction (untargeted metabolomics analysis of an Saccharomyces cerevisiae deletion mutant of YDR109C reveals ribulose as one of the metabolites with the most significantly changed intracellular concentration as compared with a wild-type strain) [Saccharomyces cerevisiae]; the enzyme contains a 5-residue D-ribulokinase signature motif (TCSLV). Structural homology modeling of human D-ribulokinase and definition of a D-ribulokinase signature motif, using template structures from PDB entries 3GG4 chain A and 3L0Q chain A, respectively, of Yersinia pseudotuberculosis D-ribulokinase [Homo sapiens]; the enzyme contains a 5-residue D-ribulokinase signature motif (TCSLV). Structural homology modeling of yeast D-ribulokinase and definition of a D-ribulokinase signature motif, using template structures from PDB entries 3GG4 chain A and 3L0Q chain A, respectively, of Yersinia pseudotuberculosis D-ribulokinase [Saccharomyces cerevisiae]; physiological function (the FGGY protein might act as a metabolite repair enzyme, serving to re-phosphorylate free D-ribulose generated by promiscuous phosphatases from D-ribulose 5-phosphate) [Homo sapiens]; physiological function (the Ydr109c protein might act as a metabolite repair enzyme, serving to re-phosphorylate free D-ribulose generated by promiscuous phosphatases from D-ribulose 5-phosphate) [Saccharomyces cerevisiae]
Source tissue: HEK-293 cell [Homo sapiens]
Variants: generation of human FGGY deletion mutant HEK293 cells, when ribitol is added to the cultivation medium, FGGY silencing leads to ribulose accumulation [Homo sapiens]; untargeted metabolomics analysis of an Saccharomyces cerevisiae deletion mutant of YDR109C reveals ribulose as one of the metabolites with the most significantly changed intracellular concentration as compared with a wild-type strain. Effect of YDR109C deletion on metabolite level other than ribulose and ribitol, overview [Saccharomyces cerevisiae]
Subunits: x * 63700, recombinant His-tagged FGGY, SDS-PAGE [Homo sapiens]; x * 82800, recombinant His-tagged Ydr109c, SDS-PAGE [Saccharomyces cerevisiae]
pH optimum: 7.1 (assay at) [Saccharomyces cerevisiae, Homo sapiens]
Temperature optimum: 30 °C (assay at) [Saccharomyces cerevisiae, Homo sapiens]
Stability: the human recombinant His-tagged FGGY protein is, unlike its yeast homologue, very stable [Homo sapiens]; the yeast recombinant His-tagged Ydr109c protein is, unlike its human homologue, very unstable [Saccharomyces cerevisiae]
Cloning: gene FGGY, sequence comparisons and phylogenetic tree, recombinant expression of N-terminally His-tagged FGGY in Escherichia coli [Homo sapiens]; gene YDR109C, sequence comparisons and phylogenetic tree, recombinant expression of N-terminally His-tagged Ydr109c in Escherichia coli [Saccharomyces cerevisiae]
Purification: recombinant N-terminally His-tagged FGGY from Escherichia coli by nickel affinity chromatography [Homo sapiens]; recombinant N-terminally His-tagged Ydr109c from Escherichia coli by nickel affinity chromatography [Saccharomyces cerevisiae]
Names used: FGGY [Homo sapiens]; Ydr109c protein [Saccharomyces cerevisiae]